Caption: Tan and Ebony regulate the β-alanine conjugation and hydrolysis of dopamine to β-alanyl dopamine. In the lamina and possibly in the distal medulla, they also regulate the comparable conjugation of histamine to β-alanyl histamine (ebony) and its subsequent hydrolysis (tan) to yield free histamine. In both cases, conjugation requires β-alanine, which is also liberated during hydrolysis, along with the corresponding amine. Synthesis of β-alanine from aspartate or uracil by decarboxylation is under the control of the gene black.
Paper: tan and ebony Genes Regulate a Novel Pathway for Transmitter Metabolism at Fly Photoreceptor Terminals. Janusz Borycz, et al. J Neurosci. 2002 Dec 15;22(24):10549-10557. PMC6758454, Fig. 11
Pathway figure: Tan and Ebony regulate the Beta-alanine conjugation and hydrolysis of dopamine to Beta-alanyl dopamine
